STAT4: innate immunity interactions
Curated in InnateDB. Organism: Homo sapiens.

GATA3 interacts with STAT4 (physical association; STAT4 dna). chromatin immunoprecipitation assay, T-helper 1 cell, peripheral blood, PMID 23232398
IFNG interacts with STAT4 (physical association; IFNG dna). chromatin immunoprecipitation assays, T cell, peripheral blood mononuclear cell, PMID 15522880; unspecified method, PMID 12759422; electrophoretic mobility supershift assay, T cell, PMID 11449378
IL21 interacts with STAT4 (physical association; IL21 dna). unspecified method, PMID 15178704; coimmunoprecipitation, T cell, PMID 15178704
IL2RA interacts with STAT4 (physical association). electrophoretic mobility shift assay, natural killer cell, lymphoma cell line, PMID 12244150; unspecified method, PMID 9395528
IL2RB interacts with STAT4 (physical association; IL2RB dna). chromatin immunoprecipitation assay, T cell, PMID 21516110
IRF1 interacts with STAT4 (physical association). unspecified method, PMID 9551929; electrophoretic mobility supershift assay, natural killer cell, peripheral blood mononuclear cell, PMID 10358173; chromatin immunoprecipitation assay, T cell, PMID 21516110
IRF1 interacts with STAT4 (physical association; IRF1 dna). unspecified method, PMID 9551929; electrophoretic mobility supershift assay, natural killer cell, peripheral blood mononuclear cell, PMID 10358173; chromatin immunoprecipitation assay, T cell, PMID 21516110
IRF4 interacts with STAT4 (physical association). affinity chromatography technology, dendritic cell, PMID 16272311; chromatin immunoprecipitation assays, dendritic cell, PMID 16272311; unspecified method, PMID 16272311; electrophoretic mobility supershift assay, natural killer cell, lymphoma cell line, PMID 14581002; affinity chromatography technology, natural killer cell, lymphoma cell line, PMID 14581002
Phosphorylation of STAT4 by Jak2 (phosphorylation; Jak2 as enzyme, STAT4 as enzyme target). protein kinase assay, epithelial cell, ovary, PMID 12805384
STAT3 interacts with STAT4 (physical association). coimmunoprecipitation, T cell, peripheral blood stem cell, PMID 15522880
STAT4 physically interacts with IL12RB2 (physical interaction). coimmunoprecipitation, PMID 10415122; unspecified method, PMID 10415122
TBX21 interacts with STAT4 (physical association; STAT4 dna). chromatin immunoprecipitation assay, T-helper 1 cell, peripheral blood, PMID 23232398
TBX21 interacts with STAT4 (physical association; TBX21 dna). chromatin immunoprecipitation assay, T cell, PMID 21516110